Organism: Homo sapiens
Source: CORUM
Purification: coimmunoprecipitation
Reference: PMID 25590999

Subunits (3):
- MAGEA1 (MAGE family member A1): Melanoma-associated antigen 1
- NSMCE4A (NSE4A component of SMC5/6 complex): Non-structural maintenance of chromosomes element 4 homolog A
- TRIM31 (tripartite motif containing 31): E3 ubiquitin-protein ligase TRIM31

Complex: TRIM31-MAGEA1-NSE4 complex
Synonyms: TRIM31-MAGEA1-NSMCE4A complex
Functions: regulation of DNA-templated transcription
Disease: Melanoma (PMID:25590999).
